# Alphabaculovirus/Betabaculovirus chitinase
KEGG ortholog K26440
Symbol: CHIA
EC: 3.2.1.14

## Functional classification
  KEGG Orthology (KO) > Brite Hierarchies > Viral protein families > Viral proteins
  Enzymes > 3. Hydrolases > 3.2  Glycosylases > 3.2.1  Glycosidases, i.e. enzymes that hydrolyse O- and S-glycosyl compounds > 3.2.1.14  chitinase
  Viral proteins > dsDNA viruses > Autographa californica nuclear polyhedrosis virus

## Cross-references
  GO: 0004568
  CAZy: GH18

## References
  Ayres MD et al. The complete DNA sequence of Autographa californica nuclear polyhedrosis virus. Virology 202:586-605 (1994) PMID:8030224
  Fukamizo T et al. Chitinase from Autographa californica multiple nucleopolyhedrovirus: rapid purification from Sf-9 medium and mode of action. Biosci Biotechnol Biochem 75:1763-9 (2011) doi:10.1271/bbb.110300
